Curated chemical-gene interactions, Comparative Toxicogenomics Database
Organism: Homo sapiens

Interactions in context:
- [Omite co-treated with the compound co-treated with phosalone co-treated with Captan co-treated with N-dichlorofluoromethylthio-N',N'-dimethyl-N-p-tolylsulfamide] results in increased expression of CYP3A4 mRNA (PMID 25028461)
- GRM3 gene SNP affects the susceptibility to the compound analog (PMID 25622337)
- [Omite co-treated with the compound co-treated with phosalone co-treated with Captan co-treated with N-dichlorofluoromethylthio-N',N'-dimethyl-N-p-tolylsulfamide] results in increased activity of NR1I2 protein (PMID 25028461)

Compound: Diphenylamine (MeSH D004159)
